LINC01015 (Homo sapiens): relations recorded in Comparative Toxicogenomics Database

LINC01015 is affected by 4,4'-sulfonyldiphenol [PMID 31601247].